Butaclamol
Homo sapiens, Comparative Toxicogenomics Database, MeSH D002069

Butaclamol results in decreased activity of protein:
- KCNH2 (PMID 28551711)

Interactions in context:
- Butaclamol inhibits the reaction [Dopamine results in increased activity of DRD3 protein] (PMID 31323226)

Effects on cell and tissue processes:
- Butaclamol inhibits the reaction [[Dopamine results in increased activity of DRD3 protein] which results in increased positive regulation of adenylate cyclase-activating G protein-coupled receptor signaling pathway], in CHO Cells (PMID 31323226)
